Compound: Linderane
KEGG compound C09495

Properties:
* Formula: C15H16O4
* Exact mass: 260.1049
* Mol weight: 260.28

Classification:
* Phytochemical compounds > Terpenoids > Sesquiterpenoids (C15) > Germacrenes

Cross-references:
* CAS: 13476-25-0
* PubChem: 11686
* ChEBI: 6474
* KNApSAcK: C00003317
* J-GLOBAL: J15.396F
